Regulon: MetJ regulon
Organism: Erwinia amylovora ATCC 49946
Source: RegPrecise 3
Regulator type: Transcription factor
Regulation mode: repressor
Size: 17 genes in 12 operons
Method: comparative genomics reconstruction; positions are relative to the first gene's start codon
Biological process: Methionine metabolism; Methionine biosynthesis
Effector: S-adenosylmethionine
Regulator family: MetJ
Regulator locus tag: EAM_0132
Regulog: MetJ - Enterobacteriales

Regulated operons:
Operon metE2
  Site: AGACGTCC-(0)-AGAAGTCT at -84 (score 6.9)
  metE2 (EAM_0952): Methionine synthase II, vitamin-B12 independent (EC 2.1.1.14)
Operon mtnA
  Site: AGCCGTTC-(0)-AGACGTCT at -75 (score 6.3)
  mtnA (EAM_0888): Methylthioribose-1-phosphate isomerase (EC 5.3.1.23)
Operon metJ
  Site: GGACTTCT-(0)-AAATGTCT at -169 (score 6.3)
  metJ (EAM_0132): S-adenosylmethionine-responsive transcriptional repressor MetJ
Operon mtnB-mtnC-mtnD
  Site: AGACGCTT-(0)-AGACGTCT at -75 (score 6.8)
  mtnB (EAM_0885): Methylthioribulose-1-phosphate dehydratase (EC 4.2.1.109)
  mtnC (EAM_0886): 2,3-diketo-5-methylthiopentyl-1-phosphate enolase-phosphatase (EC 3.1.3.77)
  mtnD (EAM_0887): 1,2-dihydroxy-3-keto-5-methylthiopentene dioxygenase (EC 1.13.11.54)
Operon metE
  Site: AAACATCT-(0)-GGACGTCC at -78 (score 6.3)
  metE (EAM_0198): 5-methyltetrahydropteroyltriglutamate--homocysteine methyltransferase (EC 2.1.1.14)
Operon metA
  Site: GGATGTCT-(0)-AAACGTAT at -42 (score 6.8)
  metA (EAM_0250): Homoserine O-succinyltransferase (EC 2.3.1.46)
Operon mtnK
  Site: GGATGTAT-(0)-AGACGTCT at -64 (score 7.1)
  mtnK (EAM_0889): 5-methylthioribose kinase (EC 2.7.1.100)
Operon metN-metI-metQ
  Site: AGACGTCT-(0)-GGATGCCT at -100 (score 6.6)
  metN (EAM_0849): Methionine ABC transporter ATP-binding protein
  metI (EAM_0848): Methionine ABC transporter permease protein
  metQ (EAM_0847): Methionine ABC transporter substrate-binding protein
Operon metR
  Site: GGACGTCC-(0)-AGATGTTT at -88 (score 6.6)
  metR (EAM_0197): Homocysteine-responsive transcriptional regulator of methionine metabolism, LysR family
Operon metB-metL
  Site: AGATGTAT-(0)-TGACGTCT at -74 (score 6.9)
  metB (EAM_0133): Cystathionine gamma-synthase (EC 2.5.1.48)
  metL (EAM_0134): Aspartokinase (EC 2.7.2.4) / Homoserine dehydrogenase (EC 1.1.1.3)
Operon metF
  Site: GAATGTCT-(0)-GGACGTCT at -61 (score 6.7)
  metF (EAM_0135): 5,10-methylenetetrahydrofolate reductase (EC 1.5.1.20)
Operon metK
  Site: AGACGTCC-(0)-AGATGTTA at -164 (score 5.9)
  metK (EAM_2826): S-adenosylmethionine synthetase (EC 2.5.1.6)
